SEC24A
Organism: Homo sapiens
Identifier: O95486
Protein name: Protein transport protein Sec24A

Regulation collected from pathway and interaction resources:
- SAR1A (Small COPII coat GTPase SAR1A) activates SEC24A [Macrophage, SIGNOR; PMID 11208115, 30605680]
- AR (Androgen receptor) regulates transcription of SEC24A [HTRIdb; PMID 20610535]
- FOXP3 (Forkhead box protein P3) regulates transcription of SEC24A [HTRIdb; PMID 20554955]
- Binding partners, no direction known: SEC23A [HINT, Macrophage; PMID 17499046, 18843296, 28594326, 33961781, 35271311, 11208115]; TRIP13 [HPRD, SPIKE; PMID 16189514]

Intercellular roles and location: intracellular, transmembrane